EC 2.1.1.168: 21S rRNA (uridine2791-2'-O)-methyltransferase (BRENDA)
Reaction: S-adenosyl-L-methionine + uridine2791 in 21S rRNA = S-adenosyl-L-homocysteine + 2'-O-methyluridine2791 in 21S rRNA
Class: Transferases > Transferring one-carbon groups > Methyltransferases
Synonyms: mitochondrial 21S rRNA methyltransferase, mitochondrial rRNA MTase 2, MRM2 (gene name)

Pintard, L.; Bujnicki, J.M.; Lapeyre, B.; Bonnerot, C. MRM2 encodes a novel yeast mitochondrial 21S rRNA methyltransferase (2002), EMBO J., 21, 1139-1147.
Organisms: Saccharomyces cerevisiae
Protein: MRM2 (P53123)
Natural substrates and products: S-adenosyl-L-methionine + uridine2791 in 21S rRNA -> S-adenosyl-L-homocysteine + 2'-O-methyluridine2791 in 21S rRNA (mitochondria of the yeast Saccharomyces cerevisiae assemble their ribosomes from ribosomal proteins, encoded by the nuclear genome (with one exception), and rRNAs of 15S and 21S, encoded by the mitochondrial genome. Unlike cytoplasmic rRNA, which is highly modified, mitochondrial rRNA contains only three modified nucleotides: a pseudouridine and two 2'-O-methylated riboses (Gm2270 and Um2791) located at the peptidyl transferase centre of 21S rRNA. Mrm2 is required for methylating U2791 of 21S rRNA)
Substrates and products: S-adenosyl-L-methionine + uridine2791 in 21S rRNA -> S-adenosyl-L-homocysteine + 2'-O-methyluridine2791 in 21S rRNA (Mrm2p methylates the 21S rRNA at position U2791 in vitro, when it is assembled with proteins into the ribosomal large subunit ir the precursor of the ribosomal large subunit. NO methylation is observed with deproteinized rRNA)
Cofactors: S-adenosyl-L-methionine
Function: physiological function (mitochondria of the yeast Saccharomyces cerevisiae assemble their ribosomes from ribosomal proteins, encoded by the nuclear genome (with one exception), and rRNAs of 15S and 21S, encoded by the mitochondrial genome. Unlike cytoplasmic rRNA, which is highly modified, mitochondrial rRNA contains only three modified nucleotides: a pseudouridine and two 2'-O-methylated riboses (Gm2270 and Um2791) located at the peptidyl transferase centre of 21S rRNA. Mrm2 is required for methylating U2791 of 21S rRNA)
Expression: up-regulated (Mrm2p is induced in glycerol-containing medium)
Localisation: mitochondrion
Temperature optimum: 37 °C (assay at)
Names used: mitochondrial 21S rRNA methyltransferase; mitochondrial rRNA MTase 2; MRM2

Garone, C.; DSouza, A.R.; Dallabona, C.; Lodi, T.; Rebelo-Guiomar, P.; Rorbach, J.; Donati, M.A.; Procopio, E.; Montomoli, M.; Guerrini, R.; Zeviani, M.; Calvo, S.E.; Mootha, V.K.; DiMauro, S.; Ferrero, I.; Minczuk, M. Defective mitochondrial rRNA methyltransferase MRM2 causes MELAS-like clinical syndrome (2017), Hum. Mol. Genet., 26, 4257-4266 .
Organisms: Saccharomyces cerevisiae
Protein: MRM2 (P53123)
Function: physiological function (a knockout mutant shows a defect in respiration and the reduction of the 2'-O-methylmodification at position U2791 in the yeast mitochondrial 21S rRNA. Complementation with the Mrm2 allele carrying the yeast mutation G259R which is equivalent to G189R in the human gene fails to rescue the respiratory phenotype, which is instead completely rescued by expressing the wild-type allele)
Variants: G259R (complementation of a knockout strain with mutant G259R gene fails to rescue the respiratory phenotype)
Names used: MRM2